MNXR180469: GTP Cyclohydrolase I

Reaction: GTP (MNXM1103553) + H2O (WATER) = Dihydroneopterin phosphate (MNXM1364434) + formate (MNXM39)
Not balanced or not checked.
Compounds:
- GTP (MNXM1103553; chebi:37565), C10H12N5O14P3, charge -4, SMILES NC1=NC2=C(N=CN2[C@@H]2O[C@H](COP(=O)([O-])OP(=O)([O-])OP(=O)([O-])[O-])[C@@H](O)[C@H]2O)C(=O)N1
- H2O (WATER; mnx:WATER), H2O, charge 0, SMILES [H]O[H]
- Dihydroneopterin phosphate (MNXM1364434; seedM:cpd03521), C9H12N5O7P, charge -2, SMILES NC1=NC(=O)C2=C(NCC(C(=O)[C@H](O)COP(=O)([O-])[O-])N2)N1
- formate (MNXM39; chebi:15740), CHO2, charge -1, SMILES [H]C(=O)[O-]
EC numbers: 3.5.4.16 (GTP cyclohydrolase I)

The same reaction in each source database:
- ModelSEED rxn33969 (GTP Cyclohydrolase I; JM_Cre_325): H2O + GTP = Formate + Dihydroneopterin phosphate
